# Fcgr4
Organism: Mus musculus
Protein name: Low affinity immunoglobulin gamma Fc region receptor III-A

Ligands in cell-cell communication lists:
- Crp (C-reactive protein): listed by ConnectomeDB2025; inferred from the human pair; PMID 33790888
- Il6 (Interleukin-6): listed by LIANA mouse consensus